Pathway figure: Schematic of sulfur metabolic pathway with strategies for biosynthesis of naringenin 7-sulfate in E
Paper: Metabolic Engineering of Escherichia coli for Enhanced Production of Naringenin 7-Sulfate and Its Biological Activities. Luan L. Chu, et al. Front Microbiol. 2018;9:1671. PMC6072979, F1

Caption: Schematic of sulfur metabolic pathway with strategies for biosynthesis of naringenin 7-sulfate in E. coli. Cross show the repressed gene in this pathway by using CRISPRi system. Operon cysUWAsbp, a sulfate permease; operon cysDN, a ATP sulfurylase; cysC, APS kinase; cysH, PAPS sulfotransferase; operon cysIJG, sulfite reductase; adk, adenylate kinase; APS, adenosine 5′-phosphosulfate; PAP, 3′-phosphoadenosine-5′-phosphate.
